Novel Molecular Therapeutics Targeting Signaling Pathway to Control Hepatitis B Viral Infection
Novel Molecular Therapeutics Targeting Signaling Pathway to Control Hepatitis B Viral Infection. Yan Yan, et al. Front Cell Infect Microbiol. 2022;12:847539. PMC8894711, F1

TLR agonists as promising agents against HBV infection. After the agonist activates the corresponding TLR signaling pathway, downstream signaling molecules are activated, such as PI3K/AKT, MEK1/2, ERK2, JNK, NF-κB or IRF3, promote the antiviral cytokine IFN-α/β and the secretion of pro-inflammatory or inflammatory cytokines IL-6, IL-8, IL-12, and chemokines, and promote anti-HBV replication. HBsAg and HBxAg inhibit the activity of the TLR downstream signaling molecules.

Possible Homo sapiens genes, matched automatically to the figure's text: TIRAP, MYD88, RAC1, CASP8, FADD, IRAK4, IRAK1, TRAF6, IRF5, PDC, IRF3
Possible Mus musculus genes, matched automatically to the figure's text: Tlr1, Tlr2, Tlr6, Tirap, Myd88, Tlr3, Tlr7, Tlr8, Tlr9, Rac1, Casp8, Fadd, Irak4, Irak1, Traf6, Irf5, Pdc, Irf7, Ifna
